GFRA1
Type: protein
Organism: Homo sapiens
Identifier: P56159
Protein name: GDNF family receptor alpha-1

Curated causal relations that act on it:
- GDNF (Glial cell line-derived neurotrophic factor) up-regulates GFRA1 by binding.
  Evidence (PMID 9182803; Homo sapiens, neuron, brain): A receptor complex comprised of trnr1 (gdnfr alpha) and ret was recently identified and found to be capable of mediating both gdnf and ntn signaling
- NRTN (Neurturin) up-regulates GFRA1 by binding.
  Evidence (PMID 9182803; Homo sapiens, neuron, brain): A receptor complex comprised of trnr1 (gdnfr alpha) and ret was recently identified and found to be capable of mediating both gdnf and ntn signaling
- RET (Proto-oncogene tyrosine-protein kinase receptor Ret) up-regulates GFRA1 by binding.
  Evidence (PMID 10829012; Homo sapiens): Gdnfr-alpha-ligand complex, together with the tyrosine kinase receptor (cret) forms a functional receptor that activates downstream signal transduction pathways